Curated chemical-gene interactions, Comparative Toxicogenomics Database
Organism: Oncorhynchus mykiss

Interactions in context:
- the compound binds to and results in increased activity of ESR1 protein (PMID 9460653)

Compound: 4-cyclododecyl-2,6-dimethylmorpholine acetate (MeSH C077547)
